GADD45G: innate immunity interactions
Curated in InnateDB. Organism: Homo sapiens.

GADD45G interacts with MAP3K4 (physical association). anti tag coimmunoprecipitation, fibroblast, kidney, PMID 9827804; affinity chromatography technology, PMID 9827804
IKBKG interacts with GADD45G (physical association). protein array, PMID 20098747